Pathway: L-histidine degradation into L-glutamate
Organism: Yersinia pseudotuberculosis serotype I (strain IP32953)

Class: Amino-acid degradation

Sub-pathway: N-formimidoyl-L-glutamate from L-histidine
Step 1 of 3: Histidine ammonia-lyase, gene hutH (YPTB3851), UniProt Q664B8, EC 4.3.1.3
  L-histidine = trans-urocanate + NH4(+) [RHEA:21232]
  Location: Cytoplasm
  Evidence for the pathway: by sequence model
Step 2 of 3: Urocanate hydratase, gene hutU (YPTB3852), UniProt Q664B7, EC 4.2.1.49
  4-imidazolone-5-propanoate = trans-urocanate + H2O [RHEA:13101]
  Cofactors: NAD(+)
  Location: Cytoplasm
  Evidence for the pathway: by sequence model
Step 3 of 3: Imidazolonepropionase, gene hutI (YPTB1966), UniProt Q66B14, EC 3.5.2.7
  4-imidazolone-5-propanoate + H2O = N-formimidoyl-L-glutamate [RHEA:23660]
  Cofactors: Zn(2+), Fe(3+)
  Location: Cytoplasm
  Function: Catalyzes the hydrolytic cleavage of the carbon-nitrogen bond in imidazolone-5-propanoate to yield N-formimidoyl-L-glutamate. It is the third step in the universal histidine degradation pathway.
  Evidence for the pathway: by sequence model
